Leptin-insulin signaling overlap
Organism: Homo sapiens. WikiPathways WP3935.
This pathway was inferred from Mus musculus pathway "Leptin Insulin Overlap", WP578 revision, with a 95.0% conversion rate.
Classified as: insulin signaling pathway; leptin system pathway

Overlap of cellular insulin and leptin signaling.

Proteins on this pathway have targeted assays available via the CPTAC Assay Portal.

Steps of the pathway (the order is not curated; it follows the arrows of the diagram):
1. PIP2 -> PIP3
2. PIP3 -> PDPK1
3. PDPK1 -> AKT1
4. PDPK1 -> DGKZ
5. (SOCS3, SOCS2, SOCS1) -| (STAT3, JAK2)
6. (STAT3, JAK2) -> STAT3
7. JAK2 -> JAK2
8. (PIK3R3, PIK3CG) -> PIK3CG

Also drawn, without a connecting line: INS; LEP; INSR; LEPR; IRS1; IRS2; Irs3; IRS4; PIK3CG; PIK3R3

Gene products (17): JAK2, PDPK1, LEPR, SOCS3, STAT3, PIK3R3, AKT1, SOCS2, PIK3CG, INSR, SOCS1, INS, DGKZ, LEP, IRS1, IRS2, IRS4

Small molecules: PIP2, PIP3

Diagram labels: IRS; PI3K
References:
- Banks AS et al. (2000) Activation of downstream signals by the long form of the leptin receptor. J Biol Chem. PMID 10799542